A human gene variant entry

Variations:
mutations; OmimVar: 152390

Networks:
Efferocytosis (nt06535)

Diseases:
Asthma (H00079)

Name of this variant: ALOX5 mutation
KEGG variant 240v1, Homo sapiens
Type: Loss of function
Gene: ALOX5  arachidonate 5-lipoxygenase

References:
Drazen JM et al. Pharmacogenetic association between ALOX5 promoter genotype and the response to anti-asthma treatment. Nat Genet 22:168-70 (1999) doi:10.1038/9680
Dwyer JH et al. Arachidonate 5-lipoxygenase promoter genotype, dietary arachidonic acid, and atherosclerosis. N Engl J Med 350:29-37 (2004) doi:10.1056/NEJMoa025079
